MNXR183041: reaction in the MetaNetX namespace

Reaction: D-glucose + N(4)-(alpha-D-Glc-(1->3)-alpha-D-Glc-(1->3)-alpha-D-Man-(1->2)-alpha-D-Man-(1->2)-alpha-D-Man-(1->3)-[alpha-D-Man-(1->2)-alpha-D-Man-(1->3)-[alpha-D-Man-(1->2)-alpha-D-Man-(1->6)]-alpha-D-Man-(1->6)]-beta-D-Man-(1->4)-beta-D-GlcNAc-(1->4)-beta-D-GlcNAc)-L-Asn residue = N-{alpha-Glc-(1->2)-alpha-Glc-(1->3)-alpha-Glc-(1->3)-alpha-Man-(1->2)-alpha-Man-(1->2)-alpha-Man-(1->3)-[alpha-Man-(1->2)-alpha-Man-(1->3)-[alpha-Man-(1->2)-alpha-Man-(1->6)]-alpha-Man-(1->6)]-beta-Man-(1->4)-beta-GlcNAc-(1->4)-beta-GlcNAc} group + H2O
Not balanced or not checked.

The same reaction in each source database:
- ModelSEED rxn39572: H2O + (Glc)3(GlcNAc)2(Man)9(Asn)1 = D-Glucose + (Glc)2(GlcNAc)2(Man)9(Asn)1
